Regulon: TrpR regulon
Species: Francisella novicida FTE
Database: RegPrecise 3
Biological process: Tryptophan biosynthesis
Effector: Tryptophan
Regulator family: TrpR
Regulator locus tag: FTE_0288
Regulog: TrpR - Francisellaceae
Regulator type: Transcription factor
Regulation mode: repressor
Size: 10 genes in 1 operons
Method: comparative genomics reconstruction; positions are relative to the first gene's start codon

Regulated operons:
Operon trpR-trpE-trpD_a-trpD_b-FTE_0284-FTE_0283-FTE_0282-msrA-FTE_0280-trpC
  Site: TGTAATGGTGTAACATTACA at -46 (score 7.1)
  trpR (FTE_0288): trp operon repressor
  trpE (FTE_0287): Anthranilate synthase, aminase component (EC 4.1.3.27)
  trpD_a (FTE_0286): Anthranilate synthase, amidotransferase component (EC 4.1.3.27)
  trpD_b (FTE_0285): Anthranilate phosphoribosyltransferase (EC 2.4.2.18)
  FTE_0284: hypothetical protein
  FTE_0283: hypothetical protein
  FTE_0282: hypothetical protein
  msrA (FTE_0281): Peptide methionine sulfoxide reductase (EC 1.8.4.11)
  FTE_0280: hypothetical protein
  trpC (FTE_0278): Indole-3-glycerol phosphate synthase (EC 4.1.1.48) / Phosphoribosylanthranilate isomerase (EC 5.3.1.24)
